Left side:
- a 1-radyl-2-acyl-sn-glycerolipid [1-radyl-2-acyl-sn-glycerolipid]: CHEBI:144315; formula C4H5O4R3, charge 0; SMILES [1*]OC[C@H](CO[3*])OC([2*])=O
- a 2-hexadecanoyl-6-alpha-D-glucosaminy-1-(1,2-diacyl-sn-glycero-3-phospho)-1D-myo-inositol [2-palmitoyl-6-α-D-glucosaminy-1-(1,2-diacyl-sn-glycero-3-phospho)-1D-myo-inositol zwitterion]: CHEBI:233165; formula C33H58NO18PR2, charge 0; SMILES *C(=O)OC[C@H](COP(=O)([O-])O[C@@H]1[C@H](OC(=O)CCCCCCCCCCCCCCC)[C@H](O)[C@@H](O)[C@H](O)[C@H]1O[C@H]1O[C@H](CO)[C@@H](O)[C@H](O)[C@H]1[NH3+])OC(*)=O
Right side:
- a 2-hexadecanoyl-6-alpha-D-glucosaminyl-1-(1-radyl,2-acyl-sn-glycero-3-phospho)-1D-myo-inositol [2-palmitoyl-6-α-D-glucosaminyl-1-(1-radyl,2-acyl-sn-glycero-3-phospho)-1D-myo-inositol zwitterion]: CHEBI:233166; formula C32H58NO17PR2, charge 0; SMILES *OC[C@H](COP(=O)([O-])O[C@@H]1[C@H](OC(=O)CCCCCCCCCCCCCCC)[C@H](O)[C@@H](O)[C@H](O)[C@H]1O[C@H]1O[C@H](CO)[C@@H](O)[C@H](O)[C@H]1[NH3+])OC(*)=O
- a 1,2-diacyl-sn-glycerolipid [1,2-diacyl-sn-glycerolipid]: CHEBI:144368; formula C5H5O5R3, charge 0; SMILES [1*]C(=O)OC[C@H](CO[3*])OC([2*])=O
Reaction SMILES (left to right): [1*]OC[C@H](CO[3*])OC([2*])=O.*C(=O)OC[C@]([H])(COP(=O)([O-])O[C@@H]1[C@H](OC(=O)CCCCCCCCCCCCCCC)[C@H](O)[C@@H](O)[C@H](O)[C@H]1O[C@H]1O[C@H](CO)[C@@H](O)[C@H](O)[C@H]1[NH3+])OC(*)=O>>*OC[C@]([H])(COP(=O)([O-])O[C@@H]1[C@H](OC(=O)CCCCCCCCCCCCCCC)[C@H](O)[C@@H](O)[C@H](O)[C@H]1O[C@H]1O[C@H](CO)[C@@H](O)[C@H](O)[C@H]1[NH3+])OC(*)=O.[1*]C(=O)OC[C@H](CO[3*])OC([2*])=O
Status: preliminary, chemically balanced.

Literature: PMID:19815513, PMID:26563290

These participants make up RHEA:83763: a 1-radyl-2-acyl-sn-glycerolipid + a 2-hexadecanoyl-6-alpha-D-glucosaminy-1-(1,2-diacyl-sn-glycero-3-phospho)-1D-myo-inositol = a 2-hexadecanoyl-6-alpha-D-glucosaminyl-1-(1-radyl,2-acyl-sn-glycero-3-phospho)-1D-myo-inositol + a 1,2-diacyl-sn-glycerolipid
Specific form of: a 2-acyl-6-alpha-D-glucosaminyl-1-(1,2-diacyl-sn-glycero-3-phospho)-1D-myo-inositol + a 1-radyl-2-acyl-sn-glycerolipid = a 2-acyl-6-alpha-D-glucosaminyl-1-(1-radyl,2-acyl-sn-glycero-3-phospho)-1D-myo-inositol + a 1,2-diacyl-sn-glycerolipid (RHEA:60492)
